Pathway figure: Mechanism of the L-THP action
Paper: The Protective Effects of Levo-Tetrahydropalmatine on ConA-Induced Liver Injury Are via TRAF6/JNK Signaling. Qiang Yu, et al. Mediators Inflamm. 2018;2018:4032484. PMC6304924, F8
Automatic matches of the figure's words to Homo sapiens gene names (unchecked): IL6, TRAF6, BCL2

Caption: Mechanism of the L-THP action. In ConA-induced autoimmune hepatitis, L-THP reduces autophagy by inhibiting the JNK/p-JNK pathway. After ConA injection, TNF-α combined with TNFR and TRAF6, which was expressed on the surface of hepatocytes. This led to the activation of JNK, which phosphorylated Bcl-2, then promoting the release of caspase 9 and caspase 3, causing apoptosis. Inactive Bcl-2 dissociated from Beclin-1, enhancing the induction of autophagy. Taking these all together, L-THP successfully inhibited the release of TNF-α and ameliorated hepatocyte apoptosis and autophagy by reducing the phosphorylation of JNK.
